Organism: Homo sapiens
Source: TRRUST v2
Content: regulatory links found by sentence-based text mining and checked by hand

Activated targets (1):
- POU1F1 (POU class 1 homeobox 1): PMID 15998782

Transcription factor: LHX4 (LIM homeobox 4)
